One subsystem of OptFlux repository model iAbaylyiV4, a genome-scale metabolic model of Acinetobacter baylyi ADP1: 2 reactions and 1 gene.
The model file names no subsystems; reactions are grouped by the subsystem or pathway that their identifiers have in BiGG, VMH, KEGG or MetaCyc, so a group may be only a fragment of its pathway.

1. coproporphyrinogen oxidase
   2 o2 + coproporphyrinogen iii → 2 h2o2 + 2 co2 + protoporphyrinogen  (cytosol)
   Genes: hemF [ACIAD3250]

2. protoporphyrinogen oxidase
   o2 + protoporphyrinogen → protoporphyrin ix + 2 h2o  (cytosol)

Subsystem: superpathay of heme b biosynthesis from glutamate